aristolochene derivative biosynthetic gene cluster (FunBGCs FBGC00778)

Organism: Menisporopsis theobromae BCC 4162
Core enzymes: HR-PKS, TC (Class1)

Genes, in cluster order
- orf2 (XOB87588.1; 307 aa, +): short-chain dehydrogenase/reductase Orf2
- mtas (XOB87589.1; 335 aa, +): terpene synthase MtAS
- orf4 (XOB87590.1; 513 aa, -): cytochrome P450 monooxygenase Orf4
- orf5 (XOB87591.1; 581 aa, +): cytochrome P450 monooxygenase Orf5
- orf6 (XOB87592.1; 521 aa, -): cytochrome P450 monooxygenase Orf6
- orf7 (XOB87593.1; 509 aa, -): cytochrome P450 monooxygenase Orf7
- orf8 (XOB87594.1; 517 aa, -): cytochrome P450 monooxygenase Orf8
- orf9 (XOB87595.1; 579 aa, +): cytochrome P450 monooxygenase Orf9
- orf10 (XOB87596.1; 502 aa, +): FAD-linked oxidoreductase Orf10
- orf11 (XOB87597.1; 2632 aa, -): polyketide synthase Orf11
- orf12 (500 aa, -): acyltransferase Orf12

References: PMID 39869062, doi:10.1002/cbdv.202402944